Periodic genes peaking at 10 to 19% of the cell cycle
Schizosaccharomyces pombe, Cyclebase 3.0 (Santos et al. 2015, PMID:25378319)

Peak time is given as a percentage of the cycle, counted from cell division.

Parent terms: is a Cell-cycle periodic genes (top 500 by Cyclebase rank)

Genes (28):
- hht2 (histone H3 h3.2): (rank 29, peak 19%)
- hhf3 (histone H4 h4.3): (rank 25, peak 17%)
- sib3 (siderophore-iron biosynthesis protein): (rank 79, peak 15%)
- cnt5 (centaurin Cnt5): (rank 155, peak 11%)
- fra1 (Fe-responsive transcriptional regulator): (rank 101, peak 10%)
- psp3 (serine protease Psp3): (rank 410, peak 11%)
- hht3 (histone H3 h3.3): (rank 20, peak 18%)
- nhe1 (plasma membrane/prospore membrane sodium ion/proton antiporter Nhe1/Sod2): (rank 314, peak 15%)
- hhf1 (histone H4 h4.1): (rank 17, peak 17%)
- put4 (proline transmembrane transporter Put4): (rank 245, peak 13%)
- pbi2 (proteinase B inhibitor Pbi2): (rank 63, peak 17%)
- SPOM_SPBC1348.08C (glycoprotein): (rank 301, peak 19%)
- pht1 (histone H2A.Z-like protein Pht1): (rank 121, peak 14%)
- cyp4 (cyclophilin family peptidyl-prolyl cis-trans isomerase Cyp4): (rank 175, peak 11%)
- ncs1 (calcium-binding protein): (rank 354, peak 18%)
- ftm4 (transmembrane helix domain-containing protein): (rank 171, peak 10%)
- SPOM_SPBC1348.10C (phospholipase): (rank 159, peak 19%)
- hht1 (histone H3 h3.1): (rank 26, peak 18%)
- ftm1 (transmembrane helix domain-containing protein): (rank 135, peak 10%)
- ins1 (INSIG domain protein): (rank 316, peak 11%)
- hta1 (histone H2A alpha): (rank 37, peak 18%)
- SPOM_SPBPB7E8.01 (uncharacterized protein): (rank 139, peak 13%)
- htb1 (histone H2B Htb1): (rank 19, peak 16%)
- osr2 (potassium channel subunit): (rank 113, peak 10%)
- hmo1 (upstream binding transcription factor, RNA polymerase I specific, Hmo1): (rank 104, peak 13%)
- SPOM_SPBPB2B2.19C (transmembrane helix domain-containing protein): (rank 136, peak 10%)
- hta2 (histone H2A beta): (rank 31, peak 17%)
- hhf2 (histone H4 h4.2): (rank 18, peak 16%)
